VPS35: pathway-derived functional interactions
Reactome functional interaction network. Organism: Homo sapiens.

VPS35 is functionally linked, without direction, to [same complex, shared input] SNX3, WLS.
VPS35 is functionally linked, without direction, to [same complex] VPS26A, VPS29.